O1b-O2a:*-C1b:N1b-N1b
KEGG reaction class RC03179 (atom-type changes at the reaction centre, the different atoms and the matched atoms)

[Substrate-product pairs]
- Hydroxyurea / O-Ureido-L-serine

[Reactions]
- O-Acetyl-L-serine + Hydroxyurea <=> O-Ureido-L-serine + Acetate (R10461)

[Pathways]
- Biosynthesis of various antibiotics (rn00998)
- Metabolic pathways (rn01100)
- Biosynthesis of secondary metabolites (rn01110)

[Orthologs]
- O-ureido-L-serine/cysteine synthase [EC:2.6.99.3 2.5.1.47] (K19725)
